# Thiadiazolidinone
KEGG compound C10973
Also called: 5-(4-Bromophenylimino)-3,4-tetramethylene-1,3,4-thiadiazolidin-2-one

## Properties
Formula: C12H12BrN3OS
Exact mass: 324.9884
Mol weight: 326.2122

## Cross-references
PubChem: 13156
ChEBI: 9529
NIKKAJI: J571.146K
